Reaction: Palmitoyl-CoA + D-Sphingosine <-> Coenzyme A + N-Palmitoyl-D-sphingosine (SABIO-RK)
MetaNetX Reaction: MNXR129907

Bos taurus: sphingosine N-acyltransferase (EC 2.3.1.24). Source: Partial purification and characterization of sphingosine N-acyltransferase (ceramide synthase) from bovine liver mitochondrion-rich fraction (PMID 9655376).
  - D-Sphingosine + Palmitoyl-CoA => Coenzyme A + N-Palmitoyl-D-sphingosine; tissue liver; rate law Michaelis-Menten; pH 7.4, 37 °C; Vmax/Km(Palmitoyl-CoA) 0.0009083 l g^-1 s^-1, Km(Palmitoyl-CoA) 0.000141 M, concentration(Palmitoyl-CoA) 1e-05 to 0.0008 M, Vmax 1.28e-07 mol s^-1 g^-1, concentration(D-Sphingosine) 0.0005 M